Organism: Pseudomonas aeruginosa PAO1
Location: Cytoplasmic Membrane
General function: signal transduction, phosphorylation, positive regulation of organic acid transport
Specific function: transferase activity, transferring phosphorus-containing groups, phosphorelay sensor kinase activity, signal transducer activity

Gene Ontology
Function: transferase activity, transferring phosphorus-containing groups; phosphorelay sensor kinase activity; signal transducer activity
Process: signal transduction; phosphorylation; positive regulation of organic acid transport

Protein: DctB (dctB, PA5165)